KNOTH_COL-0_48H-DCA-TREATMENT_DN
Arabidopsis thaliana, PlantGSEA

Down-regulated in Col-0 after 48h DCA treatment (Table S3 PubmedID:19304930)

Collection: Literature

Genes (60):
AT2G28810, OFP13, AT5G66330, AT3G10810, PGL2, AT1G22910, AT1G69800, PRT1, AT1G15260, AT1G62500, MYB94, AT4G27435, AT1G56710, AT3G07540, AT4G34265, PIP1;5, HTA7, AT3G52860, AT3G06750, AT3G18050, HTA2, AT1G64380, AT1G34010, AT5G14410, AT1G02110,
AT1G35420, MES7, AIRP2, SBH2, HSK, H2AXA, AT5G05890, AT1G62510, AT3G59000, AT4G37250, AT4G21310, TCP15, CRK38, AT3G21360, AT1G54200, AT2G28660, AT5G10160, AGP7, AT3G17365, AT5G23750, AT1G76020, AGP26, AT1G05070, AT4G34750, PIP2A,
AT2G41990, AT1G30130, AT3G52155, AT1G75770, AT3G20680, AT2G35470, HMGA, SP1L2, AT5G58480, AT1G02620
